Organism: Caldanaerobacter subterraneus subsp. tengcongensis (strain DSM 15242 / JCM 11007 / NBRC 100824 / MB4) (Thermoanaerobacter tengcongensis)

Sub-pathway: dimethylallyl diphosphate from (2E)-4-hydroxy-3-methylbutenyl diphosphate
Step 1 of 1: 4-hydroxy-3-methylbut-2-enyl diphosphate reductase, gene ispH (TTE1352), UniProt Q8RA76, EC 1.17.7.4
  isopentenyl diphosphate + 2 oxidized [2Fe-2S]-[ferredoxin] + H2O = (2E)-4-hydroxy-3-methylbut-2-enyl diphosphate + 2 reduced [2Fe-2S]-[ferredoxin] + 2 H(+) [RHEA:24488]
  dimethylallyl diphosphate + 2 oxidized [2Fe-2S]-[ferredoxin] + H2O = (2E)-4-hydroxy-3-methylbut-2-enyl diphosphate + 2 reduced [2Fe-2S]-[ferredoxin] + 2 H(+) [RHEA:24825]
  Cofactors: [4Fe-4S] cluster
  Function: Catalyzes the conversion of 1-hydroxy-2-methyl-2-(E)-butenyl 4-diphosphate (HMBPP) into a mixture of isopentenyl diphosphate (IPP) and dimethylallyl diphosphate (DMAPP). Acts in the terminal step of the DOXP/MEP pathway for isoprenoid precursor biosynthesis.
  Evidence for the pathway: by sequence model

Pathway: dimethylallyl diphosphate biosynthesis (isoprenoid biosynthesis) in Caldanaerobacter subterraneus subsp. tengcongensis (strain DSM 15242 / JCM 11007 / NBRC 100824 / MB4) (Thermoanaerobacter tengcongensis).
